NagR - Xanthomonadales
Xanthomonadales, RegPrecise 3

Biological process: N-acetylglucosamine utilization
Effector: N-acetylglucosamine
Regulator family: LacI
Regulator type: Transcription factor
Regulation mode: repressor
Genomes: Xylella fastidiosa 9a5c (6 genes); Xanthomonas campestris pv. campestris str. ATCC 33913 (7 genes); Stenotrophomonas maltophilia K279a (9 genes); Xanthomonas axonopodis pv. citri str. 306 (6 genes)
Most common sites: GTTGACACCGATGTCATC, GCTGACAACGTTGTCTAC, GATGACAACGGTATCAAT, ATTGATACCGTTGTCATC, GCTGATAACGTTGTCAGC, GTTGACAACGCTGTCAAC

Regulated gene orthologs, most conserved first:
- nagK2 (Predicted N-acetylglucosamine kinase, glucokinase-like (EC 2.7.1.59)): 4 of 4 genomes (XF1460, XCC2886, Smlt4025, XAC3070)
- naxA (N-acetylglucosamine-regulated TonB-dependent outer membrane receptor): 3 of 4 genomes (XCC3045, Smlt2566, XAC3168)
- nixC (N-acetylglucosamine-regulated TonB-dependent outer membrane receptor): 3 of 4 genomes (XCC2944, Smlt4026, XAC3121)
- nagP (N-acetylglucosamine transporter, NagP): 2 of 4 genomes (XF1462, Smlt4023)
- nagR (Transcriptional regulator of N-acetylglucosamine utilization, LacI family): 2 of 4 genomes (XF1463, Smlt4022)
- nagB2 (Glucosamine-6-phosphate deaminase [isomerizing], alternative (EC 3.5.99.6)): 2 of 4 genomes (XF1464, Smlt4021)
- nagA (N-acetylglucosamine-6-phosphate deacetylase (EC 3.5.1.25)): 2 of 4 genomes (XF1465, Smlt4020)
- nixD (N-acetylglucosamine-regulated TonB-dependent outer membrane receptor): 2 of 4 genomes (XCC2887, XAC3071)
- nixB (N-acetylglucosamine-regulated TonB-dependent outer membrane receptor): 2 of 4 genomes (XCC0531, XAC0544)
- nixA (N-acetylglucosamine-regulated TonB-dependent outer membrane receptor): 1 of 4 genomes (XCC3408)
- hex (Beta-hexosaminidase (EC 3.2.1.52)): 1 of 4 genomes (Smlt4027)
- chiA (Chitinase (EC 3.2.1.14)): 1 of 4 genomes (Smlt0682)
